# Ubiad1, UbiA prenyltransferase domain containing 1 (Mus musculus)

Lipid-related gene in the LIPID MAPS Proteome Database (LMP005986). Gene ID 71707. UniProt Q9DC60.

Synonyms: 1200002M06Rik; AI426463; AW320947; Tere1
Alternate names: ubiA prenyltransferase domain-containing protein 1; transitional epithelia response protein
Map Location: 4 4 E1
EC Number: 2.5.1.-
Function: Prenyltransferase that mediates the formation of menaquinone-4 (MK-4) and coenzyme Q10. MK-4 is a vitamin K2 isoform required for endothelial cell development. Mediates the conversion of phylloquinone (PK) into MK-4, probably by cleaving the side chain of phylloquinone (PK) to release 2-methyl-1,4- naphthoquinone (menadione; K3) and then prenylating it with geranylgeranyl pyrophosphate (GGPP) to form MK-4. Also plays a role in cardiovascular development independently of MK-4 biosynthesis, by acting as a coenzyme Q10 biosyntetic enzyme: coenzyme Q10, also named ubiquinone, plays a important antioxidant role in the cardiovascular system. Mediates biosynthesis of coenzyme Q10 in the Golgi membrane, leading to protect cardiovascular tissues from NOS3/eNOS-dependent oxidative stress (By similarity). {ECO:0000250}.
Pathway: Cofactor biosynthesis; ubiquinone biosynthesis.
Pathway: Quinol/quinone metabolism; menaquinone biosynthesis.
Similarity: Belongs to the UbiA prenyltransferase family. {ECO:0000305}.
Subcellular Location: Endoplasmic reticulum membrane {ECO:0000250}; Multi-pass membrane protein {ECO:0000250}. Golgi apparatus membrane {ECO:0000250}; Multi-pass membrane protein {ECO:0000250}. Mitochondrion {ECO:0000250}.
Subunit: Interacts with HMGCR and SOAT1. {ECO:0000250}.
BioCyc pathways: ubiquinol-8 biosynthesis (eukaryotic)
GO function: antioxidant activity (ISS); prenyltransferase activity (ISS)
GO process: cardiovascular system development (ISS); endothelial cell development (ISS); menaquinone biosynthetic process (ISS); ubiquinone biosynthetic process (ISS); vitamin K biosynthetic process (ISS)
GO component: endoplasmic reticulum (ISS); integral component of Golgi membrane (ISS); mitochondrion (IEA); nucleus (IEA)
Domains: UbiA prenyltransferase domain containing protein 1; UbiA prenyltransferase family